Reaction: tellurite (MNXM1094276) + S-adenosyl-L-methionine (MNXM1363767) = S-adenosyl-L-homocysteine (MNXM1102167) + methanetellurite (MNXM97251)
Mass and charge balanced.
Compounds:
- tellurite (MNXM1094276; chebi:30477), O3Te, charge -2, SMILES O=[Te]([O-])[O-]
- S-adenosyl-L-methionine (MNXM1363767; chebi:59789), C15H23N6O5S, charge 1, SMILES C[S+](CC[C@H]([NH3+])C(=O)[O-])C[C@H]1O[C@@H](N2C=NC3=C2N=CN=C3N)[C@H](O)[C@@H]1O
- S-adenosyl-L-homocysteine (MNXM1102167; chebi:57856), C14H20N6O5S, charge 0, SMILES NC1=NC=NC2=C1N=CN2[C@@H]1O[C@H](CSCC[C@H]([NH3+])C(=O)[O-])[C@@H](O)[C@H]1O
- methanetellurite (MNXM97251; chebi:71624), CH3O3Te, charge -1, SMILES [H]C([H])([H])[Te](=O)(=O)[O-]

The same reaction in each source database:
- MetaCyc: S-adenosyl-L-methionine + tellurite => methanetelluronate + S-adenosyl-L-homocysteine
- Rhea: tellurite + S-adenosyl-L-methionine = methanetellurite + S-adenosyl-L-homocysteine
- ModelSEED: S-Adenosyl-L-methionine + TeO2 = S-Adenosyl-homocysteine + methylated tellurite

Names: RXN0-6576.c; tellurite methyltransferase
EC numbers: 2.1.1.265 (tellurite methyltransferase)
Source identifiers: MetaCyc RXN0-6576, Rhea 34539, ModelSEED rxn26439
MetaNetX MNXR123323
